Reaction: NADP(+) + cis-9-octadecenal + H2O = (9Z,11E,13Z)-octadecatrienoic acid + NADPH
Not balanced or not checked.
Compounds:
- NADP(+) (MNXM5; chebi:58349), C21H25N7O17P3, charge -3, SMILES NC(=O)C1=CC=C[N+]([C@@H]2O[C@H](COP(=O)([O-])OP(=O)([O-])OC[C@H]3O[C@@H](N4C=NC5=C4N=CN=C5N)[C@H](OP(=O)([O-])[O-])[C@@H]3O)[C@@H](O)[C@H]2O)=C1
- cis-9-octadecenal (MNXM737572; metacycM:CPD-12667), C18H34O, charge 0, SMILES CCCCCCCC/C=C\CCCCCCCC=O
- H2O (WATER; mnx:WATER), H2O, charge 0, SMILES [H]O[H]
- (9Z,11E,13Z)-octadecatrienoic acid (MNXM733907; chebi:8638), C18H30O2, charge 0, SMILES CCCC/C=C\C=C\C=C/CCCCCCCC(=O)O
- NADPH (MNXM738702; chebi:57783), C21H26N7O17P3, charge -4, SMILES NC(=O)C1=CN([C@@H]2O[C@H](COP(=O)([O-])OP(=O)([O-])OC[C@H]3O[C@@H](N4C=NC5=C4N=CN=C5N)[C@H](OP(=O)([O-])[O-])[C@@H]3O)[C@@H](O)[C@H]2O)C=CC1

The same reaction in each source database:
- ModelSEED: H2O + NADP + 9-octadecenal = NADPH + 6 H+ + Punicic acid

Names: aldehyde dehydrogenase [NAD(P)+]; ALDEHYDE-DEHYDROGENASE-NADORNOP+-RXN.c.metaexp.CPD-12667_CPD-8229_NADP_NADPH; ALDH; aldehyde:NAD(P)+ oxidoreductase; aldehyde dehydrogenase [NAD(P)(+)]
EC numbers: 1.2.1.5 (aldehyde dehydrogenase [NAD(P)(+)])
Source identifiers: ModelSEED rxn36460
MetaNetX MNXR181777
